MNXR193559: reaction in the MetaNetX namespace

Reaction: UDP (MNXM1102128) + beta-D-Gal-(1->4)-[beta-D-GlcNAc-(1->2)]-beta-D-Glc-(1->3)-alpha-D-GalNAc-PP-Und (MNXM1132637) + H(+) (MNXM1) = UDP-N-acetyl-alpha-D-glucosamine (MNXM1104529) + beta-D-Gal-(1->4)-beta-D-Glc-(1->3)-alpha-D-GalNAc-PP-Und (MNXM1132636)
Mass and charge balanced.
EC numbers: 2.4.1

The same reaction in each source database:
- MetaCyc RXN-21953: UDP-N-acetyl-alpha-D-glucosamine + beta-D-Gal-(1->4)-beta-D-Glc-(1->3)-alpha-D-GalNAc-PP-Und => UDP + beta-D-Gal-(1->4)-[beta-D-GlcNAc-(1->2)]-beta-D-Glc-(1->3)-alpha-D-GalNAc-PP-Und + H+
